Target: ZNF81
Organism: Homo sapiens
Identifier: P51508
Protein name: Zinc finger protein 81

Regulation collected from pathway and interaction resources:
- Signalling regulators without a cited paper, each activates ZNF81: NEK3 [Wang]
- Transcription factors without a cited paper, each regulates transcription of ZNF81: STAT1 [KEGG, PAZAR, DoRothEA confidence A]

Intercellular roles and location: intracellular